Guanine nucleotide-binding protein subunit beta (STE4, UniProt P18851)

Organism: Saccharomyces cerevisiae S288C
EC: M23982

Regulation:
Guanine nucleotide-binding protein alpha-1 subunit inhibits (-) Guanine nucleotide-binding protein subunit beta
Guanine nucleotide-binding protein subunit beta activates (+) Cyclin-dependent kinase inhibitor FAR1
Guanine nucleotide-binding protein subunit beta activates (+) Serine/threonine-protein kinase STE20
Guanine nucleotide-binding protein subunit beta activates (+) Serine/threonine-protein kinase CLA4
Guanine nucleotide-binding protein subunit beta activates (+) Protein STE5

Function:
Implicated in the a- and alpha-factor response pathway. The beta and gamma chains of the putative yeast mating response pathway G protein play a positive role in initiation of the mating response. The beta and gamma chains are required for the GTPase activity, for replacement of GDP by GTP, and for G protein-effector interaction. - UniProt